NFYB (nuclear transcription factor Y subunit beta)
Homo sapiens, HTRIdb

Content: experimentally verified transcription factor binding to human genes, grouped by technique and paper

Electrophoretic Mobility Shift Assay, PMID 10687862 (1):
- IGFBP1 (insulin like growth factor binding protein 1)
